Exogenous application of salicylic acid improves freezing stress tolerance in alfalfa
Exogenous application of salicylic acid improves freezing stress tolerance in alfalfa. Xia Wang, et al. Front Plant Sci. 2023;14:1091077. PMC10034032, F6

Working diagram for the mechanism of SA application improved alfalfa freezing tolerance in SA signaling transduction. Exogenous SA could improve the free SA in alfalfa leaves after freezing stress primarily through the PAL pathway. Moreover, SA induced MAPK cascades to regulate WRKY22 to participate in the SA signaling pathway, including the NPR1-dependent pathway and NPR1-independent pathway. We hypothesize that the hub gene MPK3 contributes to WRKY22 binding to the W-box to promote the expression of NPR1 genes downstream and NPR1-independent related genes against freezing stress. In the NPR1-dependent pathway, NPR1 enters the nucleus, which could bind to TGA1 with the as-1 element to regulate the expression of PR1 genes to defend against freezing stress. In the NPR1-independent pathway, WRKY22 could directly regulate the expression of SODs, PODs, APXs, GSTs, and HSPs. Collectively, SA enhanced the antioxidant enzymes of SOD, POD, and APX to improve freezing tolerance in alfalfa.
